Ortholog: DeoR family transcriptional regulator, glucitol operon repressor
KEGG ortholog K02468
Symbol: srlR, gutR

Functional classification
  KEGG Orthology (KO) > Brite Hierarchies > Protein families: genetic information processing > Transcription factors
  Transcription factors > Prokaryotic type > Helix-turn-helix > DeoR family

Genes in model organisms
  Escherichia coli K-12 MG1655: srlR

Cross-references
  COG: COG1349
